A compound

Properties:
- Formula: C79H135N4O46R

Pathways:
- Glycosphingolipid biosynthesis - lacto and neolacto series (map00601)
- Metabolic pathways (map01100)

Networks:
- Blood group carbohydrate antigen biosynthesis (nt06035)

The compound described above: Type IIIA glycolipid
KEGG compound C22477
Also called: GalNAc-alpha1->3(Fuc-alpha1->2)Gal-beta1->3GalNAc-alpha1->3(Fuc-alpha1->2)Gal-beta1->4GlcNAc-beta1->3Gal-beta1->4Glc-beta1->1'Cer

Comment:
- Same as: G00059

Cross-references:
- PubChem: 497619836
